EC 3.5.1.99: fatty acid amide hydrolase (BRENDA) (part 2 of 7)
Reaction: anandamide + H2O = arachidonic acid + ethanolamine

Boger, D.L.; Fecik, R.A.; Patterson, J.E.; Miyauchi, H.; Patricelli, M.P.; Cravatt, B.F. Fatty acid amide hydrolase substrate specificity (2000), Bioorg. Med. Chem. Lett., 10, 2613-2616.
Organisms: Rattus norvegicus
Natural substrates and products: anandamide + H2O -> ethanolamine + arachidonic acid (the serine hydrolase is responsible for the degradation of endogenous oleamide and anandamide, fatty acid amides that function as chemical messengers); oleamide + H2O -> oleic acid + NH3 (the serine hydrolase is responsible for the degradation of endogenous oleamide and anandamide, fatty acid amides that function as chemical messengers)
Substrates and products: (11Z)-eicosenamide + H2O -> (11Z)-eicosenoic acid + NH3 (105% of the activity with oleamide); (12Z)-octadecenamide + H2O -> (12Z)-octadecenoic acid + NH3 (92% of the activity with oleamide); (13Z)-eicosenamide + H2O -> (13Z)-eicosenoic acid + NH3 (103% of the activity with oleamide); (13Z)-octadecenamide + H2O -> (13Z)-octadecenoic acid + NH3 (82% of the activity with oleamide); (15Z)-octadecenamide + H2O -> (15Z)-octadecenoic acid + NH3 (90% of the activity with oleamide); (5Z)-eicosenamide + H2O -> (5Z)-eicosenoic acid + NH3 (116% of the activity with oleamide); (6Z)-octadecenamide + H2O -> (6Z)-octadecenoic acid + NH3 (91% of the activity with oleamide); (7Z)-octadecenamide + H2O -> (7Z)-octadecenoic acid + NH3 (109% of the activity with oleamide); (8Z)-eicosenamide + H2O -> (8Z)-eicosenoic acid + NH3 (112% of the activity with oleamide); (9E)-octadecenamide + H2O -> (9E)-octadecenoic acid + NH3 (52% of the activity with oleamide); (9Z)-tetradec-9-enamide + H2O -> myristoleic acid + NH3 (86% of the activity with oleamide); (9Z,12Z)-octadeca-9,12-dienamide + H2O -> (9Z,12Z)-octadeca-9,12-dienoate + NH3 (104% of the activity with oleamide); 11,14,17-eicosatrienamide + H2O -> 11,14,17-eicosatrienoic acid + NH3 (140% of the activity with oleamide); 11,14-eicosadienamide + H2O -> ? + NH3 (127% of the activity with oleamide); 2,2-dimethyloleamide + H2O -> 2,2-dimethyloleic acid + NH3 (3% of the activity with oleamide); 2-methyloleamide + H2O -> 2-methyloleic acid + NH3 (7% of the activity with oleamide); 8,11,14-eicosatrienamide + H2O -> 8,11,14-eicosatrienoic acid + NH3 (138% of the activity with oleamide); alpha-linolenamide + H2O -> ? + NH3 (138% of the activity with oleamide); anandamide + H2O -> ethanolamine + arachidonic acid (168% of the activity with oleamide); arachidonamide + H2O -> arachidonic acid + NH3 (311% of the activity with oleamide); dodecanoamide + H2O -> dodecanoic acid + NH3 (74% of the activity with oleamide); erucamide + H2O -> ? + NH3 (83% of the activity with oleamide); linoelaidamide + H2O -> (9E,12E)-octadeca-9,12-dienoic acid + NH3 (54% of the activity with oleamide); FAAH is an enzyme of broad substrate specificity and is capable of hydrolyzing a wide array of unsaturated, and to a lesser extent saturated, fatty acid primary amides. However, when substituted adjacent to the amide carbonyl, the substrates can be made sterically or electronically resistant to hydrolysis. Long chain saturated fatty acid amides are hydrolyzed slower than the corresponding Z unsaturated fatty acid amides and the rate of hydrolysis increases incrementally with increases in the degree of unsaturation; myristic amide + H2O -> myristic acid + NH3 (83% of the activity with oleamide); nervonamide + H2O -> ? + NH3 (82% of the activity with oleamide); oleamide + H2O -> oleic acid + NH3; palmitoamide + H2O -> palmitic acid + NH3 (72% of the activity with oleamide); palmitoleamide + H2O -> palmitoleic acid + NH3 (79% of the activity with oleamide); stearamide + H2O -> stearic acid + NH3 (69% of the activity with oleamide)
Names used: anandamide amidohydrolase; FAAH; oleamide hydrolase

Lodola, A.; Mor, M.; Hermann, J.C.; Tarzia, G.; Piomelli, D.; Mulholland, A.J. QM/MM modelling of oleamide hydrolysis in fatty acid amide hydrolase (FAAH) reveals a new mechanism of nucleophile activation (2005), Chem. Commun. (Camb. ), 35, 4399-401.
Organisms: Rattus norvegicus
Substrates and products: hybrid quantum mechanics/molecular mechanics (QM/MM) calculations reveal a new mechanism of nucleophile activation involving a LysSerSer catalytic triad. The proposed mechanism, shows that Lys142 and cis-Ser217 have a direct role in the activation of Ser241, in agreement with kinetic labelling experiments employing the highly reactive fluorophosphonatetetramethyl rhodamine. The greater reduction of Ser241 labelling rate in the K142A/S217A double mutant, compared to the K142A and S217A single mutants, suggests that Lys142 and Ser217 cooperate to deprotonate Ser241
Variants: K142A (the greater reduction of Ser241 labelling rate in the K142A/S217A double mutant, compared to the K142A and S217A single mutants, suggests that Lys142 and Ser217 cooperate to deprotonate Ser241); K142A/S217A (the greater reduction of Ser241 labelling rate in the K142A/S217A double mutant, compared to the K142A and S217A single mutants, suggests that Lys142 and Ser217 cooperate to deprotonate Ser241); S217A (the greater reduction of Ser241 labelling rate in the K142A/S217A double mutant, compared to the K142A and S217A single mutants, suggests that Lys142 and Ser217 cooperate to deprotonate Ser241)
Application: medicine (FAAH is a promising target for the treatment of several central and peripheral nervous system disorders, such as anxiety, pain and hypertension)
Names used: FAAH

Patricelli, M.P.; Cravatt, B.F. Clarifying the catalytic roles of conserved residues in the amidase signature family (2000), J. Biol. Chem., 275, 19177-19184.
Organisms: Rattus norvegicus
Natural substrates and products: anandamide + H2O -> ethanolamine + arachidonic acid (the enzyme is responsible for the hydrolysis of a number of neuromodulatory fatty acid amides, including the endogenous cannabinoid anandamide and the sleep-inducing lipid oleamide); oleamide + H2O -> oleic acid + NH3 (the enzyme is responsible for the hydrolysis of a number of neuromodulatory fatty acid amides, including the endogenous cannabinoid anandamide and the sleep-inducing lipid oleamide)
Substrates and products: oleamide + H2O -> oleic acid + NH3; oleoyl methyl ester + H2O -> oleic acid + methanol
Localisation: membrane (integral membrane enzyme)
Variants: D167A (mutant enzyme shows 48% of wild-type activity with oleamide as substrate); D237E (mutant enzyme shows 12% of wild-type activity with oleamide as substrate); D237N (mutant enzyme shows 2.3% of wild-type activity with oleamide as substrate); E143Q (mutant enzyme shows 60% of wild-type activity with oleamide as substrate); K142A (mutation decreases the amidase activity of FAAH greater than 100fold without detectably impacting the structural integrity of the enzyme, mutant enzyme shows 3% of the oleoyl ester hydrolysis compared to wild-type enzyme); K142A/R243A (no hydrolysis of oleoyl methyl ester); K255A (mutant enzyme shows 17% of wild-type activity with oleamide as substrate); N206A (mutant enzyme shows 11% of wild-type activity with oleamide as substrate); R243A (mutation decreases the amidase activity of FAAH greater than 100fold without detectably impacting the structural integrity of the enzyme, mutant enzyme shows 24% of the oleoyl ester hydrolysis compared to wild-type enzyme); S217A (mutation decreases the amidase activity of FAAH greater than 100fold without detectably impacting the structural integrity of the enzyme, no hydrolysis of oleoyl methyl ester); S218A (mutation decreases the amidase activity of FAAH greater than 100fold without detectably impacting the structural integrity of the enzyme, mutant enzyme shows 3% of the oleoyl ester hydrolysis compared to wild-type enzyme); S241A (mutation decreases the amidase activity of FAAH greater than 100fold without detectably impacting the structural integrity of the enzyme, no hydrolysis of oleoyl methyl ester); T257A (mutant enzyme shows 65% of wild-type activity with oleamide as substrate)
pH range: pH rate profiles of FAAH mutants
pH stability: 5 (not stable below)
Cloning: FAAH mutants are expressed in the Escherichia coli strain BL21. All Escherichia coli expression constructs contained a deletion of the N-terminal transmembrane domain of FAAH. Deletion of this region facilitates its purification from Escherichia coli but has no effect on the enzymatic activity of FAAH. Some mutants are expressed mainly as inclusion body in Escherichia coli, preventing a detailed analysis of their catalytic function in this system. The expression of FAAH mutants in COS-7 cells provides a system where the majority of these variants can be directly compared
Purification: all Escherichia coli expression constructs contained a deletion of the N-terminal transmembrane domain of FAAH. Deletion of this region facilitates its purification from Escherichia coli but had no effect on the enzymatic activity of FAAH
Names used: FAAH

Lang, W.; Qin, C.; Lin, S.; Khanolkar, A.D.; Goutopoulos, A.; Fan, P.; Abouzid, K.; Meng, Z.; Biegel, D.; Makriyannis, A. Substrate specificity and stereoselectivity of rat brain microsomal anandamide amidohydrolase (1999), J. Med. Chem., 42, 898-902.
Organisms: Rattus norvegicus
Substrates and products: (5Z,8Z,11Z,14Z)-N-(2-fluoroethyl)icosa-5,8,11,14-tetraenamide + H2O -> ? (hydrolysis rate is 1.3fold higher than the rate of anandamide hydrolysis); (5Z,8Z,11Z,14Z)-N-(2-hydroxy-1,1-dimethylethyl)icosa-5,8,11,14-tetraenamide + H2O -> ? (hydrolyzed at 4.3% the rate of anandamide); (5Z,8Z,11Z,14Z)-N-(2-methylpropyl)icosa-5,8,11,14-tetraenamide + H2O -> ? (hydrolyzed at 2% the rate of anandamide); (5Z,8Z,11Z,14Z)-N-(3-hydroxyphenyl)icosa-5,8,11,14-tetraenamide + H2O -> ? (hydrolysis rate is 1.5fold higher than the rate of anandamide hydrolysis); (5Z,8Z,11Z,14Z)-N-(4-hydroxyphenyl)icosa-5,8,11,14-tetraenamide + H2O -> ? (hydrolyzed at 16% the rate of anandamide); (5Z,8Z,11Z,14Z)-N-tert-butylicosa-5,8,11,14-tetraenamide + H2O -> ? (hydrolyzed at 1.8% the rate of anandamide); (5Z,8Z,11Z,14Z)-N-[(1S)-1-methylpropyl]icosa-5,8,11,14-tetraenamide + H2O -> ? (hydrolyzed at 6.3% the rate of anandamide); (5Z,8Z,11Z,14Z)-N-[(2R)-2-hydroxypropyl]icosa-5,8,11,14-tetraenamide + H2O -> ? (hydrolysis rate is 1.2fold higher than the rate of anandamide hydrolysis); (5Z,8Z,11Z,14Z)-N-[(2S)-2-hydroxypropyl]icosa-5,8,11,14-tetraenamide + H2O -> ? (hydrolyzed at 21% the rate of anandamide); (9Z)-N-(2-hydroxyethyl)octadec-9-enamide + H2O -> ? (hydrolyzed at 61% the rate of anandamide); (9Z,12Z)-N-(2-hydroxyethyl)octadeca-9,12-dienamide + H2O -> ? (hydrolyzed at 75% the rate of anandamide); (9Z,12Z)-N-[(1R)-2-hydroxy-1-methylethyl]octadeca-9,12-dienamide + H2O -> ? (hydrolyzed at 20.5% the rate of anandamide); (R)-alpha-methanandamide + H2O -> ? (2.4% of the activity with anandamide); (R)-beta-methanandamide + H2O -> ? (121% of the activity with anandamide); (S)-alpha-methanandamide + H2O -> ? (23% of the activity with anandamide); (S)-beta-methanandamide + H2O -> ? (21% of the activity with anandamide); 1-arachidonoylglycerol + H2O -> ?; 2-arachidonoylglycerol + H2O -> ?; anandamide + H2O -> ethanolamine + arachidonic acid; arachidonamide + H2O -> arachidonic acid + NH3; beta-arachidonoylglycerol + H2O -> ? (hydrolysis is 2.5fold higher than the rate of anandamide hydrolysis); N,N-bis(2-hydroxyethyl)arachidonamide is not hydrolyzed; N-(2-hydroxyethyl)octadecanamide + H2O -> ? (hydrolyzed at 15.0% the rate of anandamide); N-(o-hydroxyphenyl)arachidonamide + H2O -> ?
Inhibitors (-): (6aR,10aR)-3-(1,1-dimethylheptyl)-9-(hydroxymethyl)-6,6-dimethyl-6a,7,10,10a-tetrahydro-6H-benzo[c]chromen-1-ol; 5-(4-chlorophenyl)-1-(2,4-dichlorophenyl)-4-methyl-N-morpholin-4-yl-1H-pyrazole-3-carboxamide
KM: 2.34 mM for arachidonamide (pH 7.4, 37°C); 2.78 mM for anandamide (pH 7.4, 37°C); 7.31 mM for N-(o-hydroxyphenyl)arachidonamide (pH 7.4, 37°C); 7.94 mM for (S)-alpha-methanandamide (pH 7.4, 37°C); 33 mM for (R)-alpha-methanandamide (pH 7.4, 37°C)
Localisation: microsome
Source tissue: brain
Names used: AAH; anandamide amidohydrolase

Romero, F.A.; Du, W.; Hwang, I.; Rayl, T.J.; Kimball, F.S.; Leung, D.; Hoover, H.S.; Apodaca, R.L.; Breitenbucher, J.G.; Cravatt, B.F.; Boger, D.L.J. Potent and selective alpha-ketoheterocycle-based inhibitors of the anandamide and oleamide catabolizing enzyme, fatty acid amide hydrolase (2007), J. Med. Chem., 50, 1058-68.
Organisms: Rattus norvegicus
Protein: recombinant
Substrates and products: oleamide + H2O -> oleic acid + NH3
Inhibitors (-): 1,1'-(5,5'-bi-1,3-oxazole-2,2'-diyl)bis(7-phenylheptan-1-one); 1-(1,3-oxazol-2-yl)-7-phenylheptan-1-one; 1-(5-acetyl-1,3-oxazol-2-yl)-7-phenylheptan-1-one; 1-(5-bromo-1,3-oxazol-2-yl)-7-phenylheptan-1-one; 1-(5-chloro-1,3-oxazol-2-yl)-7-phenylheptan-1-one; 1-(5-fluoro-1,3-oxazol-2-yl)-7-phenylheptan-1-one; 1-(5-furan-2-yl-1,3-oxazol-2-yl)-7-phenylheptan-1-one; 1-(5-iodo-1,3-oxazol-2-yl)-7-phenylheptan-1-one; 1-(5-methyl-1,3-oxazol-2-yl)-7-phenylheptan-1-one; 1-[5-(2,4-dimethoxypyrimidin-5-yl)-1,3-oxazol-2-yl]-7-phenylheptan-1-one; 1-[5-(2,6-dimethoxypyrimidin-4-yl)-1,3-oxazol-2-yl]-7-phenylheptan-1-one; 1-[5-(2-aminophenyl)-1,3-oxazol-2-yl]-7-phenylheptan-1-one; 1-[5-(2-fluorophenyl)-1,3-oxazol-2-yl]-7-phenylheptan-1-one; 1-[5-(2-hydroxyphenyl)-1,3-oxazol-2-yl]-7-phenylheptan-1-one; 1-[5-(2-methoxyphenyl)-1,3-oxazol-2-yl]-7-phenylheptan-1-one; 1-[5-(2-nitrophenyl)-1,3-oxazol-2-yl]-7-phenylheptan-1-one; 1-[5-(3-aminophenyl)-1,3-oxazol-2-yl]-7-phenylheptan-1-one; 1-[5-(3-fluorophenyl)-1,3-oxazol-2-yl]-7-phenylheptan-1-one; 1-[5-(3-hydroxyphenyl)-1,3-oxazol-2-yl]-7-phenylheptan-1-one; 1-[5-(3-methoxyphenyl)-1,3-oxazol-2-yl]-7-phenylheptan-1-one; 1-[5-(3-methylpyridin-2-yl)-1,3-oxazol-2-yl]-7-phenylheptan-1-one; 1-[5-(3-nitrophenyl)-1,3-oxazol-2-yl]-7-phenylheptan-1-one; 1-[5-(4-aminophenyl)-1,3-oxazol-2-yl]-7-phenylheptan-1-one; 1-[5-(4-aminopyridin-2-yl)-1,3-oxazol-2-yl]-7-phenylheptan-1-one; 1-[5-(4-fluorophenyl)-1,3-oxazol-2-yl]-7-phenylheptan-1-one; 1-[5-(4-fluoropyridin-2-yl)-1,3-oxazol-2-yl]-7-phenylheptan-1-one; 1-[5-(4-hydroxyphenyl)-1,3-oxazol-2-yl]-7-phenylheptan-1-one; 1-[5-(4-methoxyphenyl)-1,3-oxazol-2-yl]-7-phenylheptan-1-one; 1-[5-(4-methoxypyridin-2-yl)-1,3-oxazol-2-yl]-7-phenylheptan-1-one; 1-[5-(4-methylpyridin-2-yl)-1,3-oxazol-2-yl]-7-phenylheptan-1-one; 1-[5-(4-nitrophenyl)-1,3-oxazol-2-yl]-7-phenylheptan-1-one; 1-[5-(4-nitropyridin-2-yl)-1,3-oxazol-2-yl]-7-phenylheptan-1-one; 1-[5-(5-methylpyridin-2-yl)-1,3-oxazol-2-yl]-7-phenylheptan-1-one; 1-[5-(6-methylpyridin-2-yl)-1,3-oxazol-2-yl]-7-phenylheptan-1-one; 1-[5-(methylsulfanyl)-1,3-oxazol-2-yl]-7-phenylheptan-1-one; 1-[5-(morpholin-4-ylcarbonyl)-1,3-oxazol-2-yl]-7-phenylheptan-1-one; 1-[5-[(4-methylpiperazin-1-yl)carbonyl]-1,3-oxazol-2-yl]-7-phenylheptan-1-one; 2-(7-phenylheptanoyl)-1,3-oxazole-5-carbaldehyde; 2-(7-phenylheptanoyl)-1,3-oxazole-5-carbonitrile; 2-(7-phenylheptanoyl)-1,3-oxazole-5-carboxamide; 2-(7-phenylheptanoyl)-1,3-oxazole-5-carboxylic acid; 2-[2-(7-phenylheptanoyl)-1,3-oxazol-5-yl]benzamide; 2-[2-(7-phenylheptanoyl)-1,3-oxazol-5-yl]benzenesulfonamide; 2-[2-(7-phenylheptanoyl)-1,3-oxazol-5-yl]benzoic acid; 2-[2-(7-phenylheptanoyl)-1,3-oxazol-5-yl]benzonitrile; 2-[2-(7-phenylheptanoyl)-1,3-oxazol-5-yl]pyridine-3-carboxylic acid; 2-[2-(7-phenylheptanoyl)-1,3-oxazol-5-yl]pyridine-4-carbonitrile; 2-[2-(7-phenylheptanoyl)-1,3-oxazol-5-yl]pyridine-4-carboxylic acid; 3-[2-(7-phenylheptanoyl)-1,3-oxazol-5-yl]benzamide; 3-[2-(7-phenylheptanoyl)-1,3-oxazol-5-yl]benzenesulfonamide; 3-[2-(7-phenylheptanoyl)-1,3-oxazol-5-yl]benzoic acid; 3-[2-(7-phenylheptanoyl)-1,3-oxazol-5-yl]benzonitrile; 4-[2-(7-phenylheptanoyl)-1,3-oxazol-5-yl]benzamide; 4-[2-(7-phenylheptanoyl)-1,3-oxazol-5-yl]benzenesulfonamide; 4-[2-(7-phenylheptanoyl)-1,3-oxazol-5-yl]benzoic acid; 4-[2-(7-phenylheptanoyl)-1,3-oxazol-5-yl]benzonitrile; 5-[2-(7-phenylheptanoyl)-1,3-oxazol-5-yl]furan-2-carboxylic acid; 5-[2-(7-phenylheptanoyl)-1,3-oxazol-5-yl]pyrimidine-2,4(1H,3H)-dione; 5-[2-(7-phenylheptanoyl)-1,3-oxazol-5-yl]thiophene-2-carboxylic acid; 5-[2-(7-phenylheptanoyl)-1,3-oxazol-5-yl]thiophene-2-sulfonamide; 6-[2-(7-phenylheptanoyl)-1,3-oxazol-5-yl]pyridine-2-carboxamide; 6-[2-(7-phenylheptanoyl)-1,3-oxazol-5-yl]pyridine-2-carboxylic acid; 6-[2-(7-phenylheptanoyl)-1,3-oxazol-5-yl]pyridine-3-carboxamide; 6-[2-(7-phenylheptanoyl)-1,3-oxazol-5-yl]pyridine-3-carboxylic acid; 6-[2-(7-phenylheptanoyl)-1,3-oxazol-5-yl]pyrimidine-2,4(1H,3H)-dione; 7-phenyl-1-(5-phenyl-1,3-oxazol-2-yl)heptan-1-one
Inhibitors (-): 7-phenyl-1-(5-pyridin-2-yl-1,3-oxazol-2-yl)heptan-1-one; 7-phenyl-1-(5-pyrimidin-2-yl-1,3-oxazol-2-yl)heptan-1-one; 7-phenyl-1-(5-pyrimidin-4-yl-1,3-oxazol-2-yl)heptan-1-one; 7-phenyl-1-(5-pyrimidin-5-yl-1,3-oxazol-2-yl)heptan-1-one; 7-phenyl-1-(5-thiophen-2-yl-1,3-oxazol-2-yl)heptan-1-one; 7-phenyl-1-[5-(1H-tetrazol-5-yl)-1,3-oxazol-2-yl]heptan-1-one; 7-phenyl-1-[5-(piperidin-1-ylcarbonyl)-1,3-oxazol-2-yl]heptan-1-one; 7-phenyl-1-[5-(thiomorpholin-4-ylcarbonyl)-1,3-oxazol-2-yl]heptan-1-one; 7-phenyl-1-[5-(trifluoroacetyl)-1,3-oxazol-2-yl]heptan-1-one; 7-phenyl-1-[5-(trifluoromethyl)-1,3-oxazol-2-yl]heptan-1-one; 7-phenyl-1-[5-[2-(trifluoroacetyl)phenyl]-1,3-oxazol-2-yl]heptan-1-one; 7-phenyl-1-[5-[3-(trifluoroacetyl)phenyl]-1,3-oxazol-2-yl]heptan-1-one; 7-phenyl-1-[5-[4-(trifluoroacetyl)phenyl]-1,3-oxazol-2-yl]heptan-1-one; 7-phenyl-1-[5-[4-(trifluoromethyl)pyridin-2-yl]-1,3-oxazol-2-yl]heptan-1-one; methyl 2-(7-phenylheptanoyl)-1,3-oxazole-5-carboxylate; methyl 2-[2-(7-phenylheptanoyl)-1,3-oxazol-5-yl]benzoate; methyl 2-[2-(7-phenylheptanoyl)-1,3-oxazol-5-yl]pyridine-3-carboxylate; methyl 2-[2-(7-phenylheptanoyl)-1,3-oxazol-5-yl]pyridine-4-carboxylate; methyl 3-[2-(7-phenylheptanoyl)-1,3-oxazol-5-yl]benzoate; methyl 4-[2-(7-phenylheptanoyl)-1,3-oxazol-5-yl]benzoate; methyl 5-[2-(7-phenylheptanoyl)-1,3-oxazol-5-yl]furan-2-carboxylate; methyl 5-[2-(7-phenylheptanoyl)-1,3-oxazol-5-yl]thiophene-2-carboxylate; methyl 6-[2-(7-phenylheptanoyl)-1,3-oxazol-5-yl]pyridine-2-carboxylate; methyl 6-[2-(7-phenylheptanoyl)-1,3-oxazol-5-yl]pyridine-3-carboxylate; a series of 5-substituted 7-phenyl-1-(oxazol-2-yl)heptan-1-ones are prepared and evaluated for FAAH inhibitory potency as well as FAAH selectivity versus competitive serine proteases; N,N-dimethyl-2-(7-phenylheptanoyl)-1,3-oxazole-5-carboxamide; N-methyl-2-(7-phenylheptanoyl)-1,3-oxazole-5-carboxamide
Ki: 0.0000004 mM for 2-(7-phenylheptanoyl)-1,3-oxazole-5-carbonitrile; 0.0000006 mM for 1-[5-(4-methylpyridin-2-yl)-1,3-oxazol-2-yl]-7-phenylheptan-1-one; 0.0000008 mM for 7-phenyl-1-[5-(trifluoromethyl)-1,3-oxazol-2-yl]heptan-1-one; 0.0000008 mM for 1-[5-(4-methoxypyridin-2-yl)-1,3-oxazol-2-yl]-7-phenylheptan-1-one; 0.0000009 mM for methyl 2-(7-phenylheptanoyl)-1,3-oxazole-5-carboxylate; 0.000001 mM for 6-[2-(7-phenylheptanoyl)-1,3-oxazol-5-yl]pyridine-2-carboxamide; 0.0000011 mM for 2-[2-(7-phenylheptanoyl)-1,3-oxazol-5-yl]pyridine-4-carbonitrile; 0.0000012 mM for 6-[2-(7-phenylheptanoyl)-1,3-oxazol-5-yl]pyridine-3-carboxamide; 0.0000013 mM for methyl 2-[2-(7-phenylheptanoyl)-1,3-oxazol-5-yl]pyridine-4-carboxylate; 0.000002 mM for N,N-dimethyl-2-(7-phenylheptanoyl)-1,3-oxazole-5-carboxamide; 0.000002 mM for 1-(5-acetyl-1,3-oxazol-2-yl)-7-phenylheptan-1-one; 0.000002 mM for 1-[5-(4-fluoropyridin-2-yl)-1,3-oxazol-2-yl]-7-phenylheptan-1-one; 0.000002 mM for 3-[2-(7-phenylheptanoyl)-1,3-oxazol-5-yl]benzenesulfonamide; 0.0000023 mM for 7-phenyl-1-(5-pyrimidin-4-yl-1,3-oxazol-2-yl)heptan-1-one; 0.0000028 mM for 1-[5-(5-methylpyridin-2-yl)-1,3-oxazol-2-yl]-7-phenylheptan-1-one; 0.000003 mM for 1-(5-iodo-1,3-oxazol-2-yl)-7-phenylheptan-1-one; 0.000003 mM for 1-(5-bromo-1,3-oxazol-2-yl)-7-phenylheptan-1-one; 0.000003 mM for 5-[2-(7-phenylheptanoyl)-1,3-oxazol-5-yl]thiophene-2-sulfonamide; 0.0000032 mM for 1-[5-(4-nitropyridin-2-yl)-1,3-oxazol-2-yl]-7-phenylheptan-1-one; 0.0000033 mM for 1-[5-(6-methylpyridin-2-yl)-1,3-oxazol-2-yl]-7-phenylheptan-1-one; 0.0000035 mM for methyl 6-[2-(7-phenylheptanoyl)-1,3-oxazol-5-yl]pyridine-3-carboxylate; 0.0000035 mM for 7-phenyl-1-[5-[4-(trifluoromethyl)pyridin-2-yl]-1,3-oxazol-2-yl]heptan-1-one; 0.000004 mM for 7-phenyl-1-[5-(trifluoroacetyl)-1,3-oxazol-2-yl]heptan-1-one; 0.0000047 mM for 7-phenyl-1-(5-pyridin-2-yl-1,3-oxazol-2-yl)heptan-1-one; 0.000005 mM for 2-(7-phenylheptanoyl)-1,3-oxazole-5-carboxamide; 0.000005 mM for 1-(5-chloro-1,3-oxazol-2-yl)-7-phenylheptan-1-one; 0.000005 mM for 1-[5-(2,6-dimethoxypyrimidin-4-yl)-1,3-oxazol-2-yl]-7-phenylheptan-1-one; 0.000005 mM for 3-[2-(7-phenylheptanoyl)-1,3-oxazol-5-yl]benzoic acid; 0.0000053 mM for 7-phenyl-1-(5-pyrimidin-2-yl-1,3-oxazol-2-yl)heptan-1-one; 0.0000055 mM for methyl 5-[2-(7-phenylheptanoyl)-1,3-oxazol-5-yl]furan-2-carboxylate; 0.000006 mM for 2-(7-phenylheptanoyl)-1,3-oxazole-5-carbaldehyde; 0.000006 mM for 3-[2-(7-phenylheptanoyl)-1,3-oxazol-5-yl]benzamide; 0.000007 mM for N-methyl-2-(7-phenylheptanoyl)-1,3-oxazole-5-carboxamide; 0.000007 mM for 6-[2-(7-phenylheptanoyl)-1,3-oxazol-5-yl]pyridine-3-carboxylic acid; 0.000007 mM for methyl 5-[2-(7-phenylheptanoyl)-1,3-oxazol-5-yl]thiophene-2-carboxylate; 0.000008 mM for methyl 6-[2-(7-phenylheptanoyl)-1,3-oxazol-5-yl]pyridine-2-carboxylate; 0.000008 mM for 7-phenyl-1-[5-(piperidin-1-ylcarbonyl)-1,3-oxazol-2-yl]heptan-1-one; 0.00001 mM for 4-[2-(7-phenylheptanoyl)-1,3-oxazol-5-yl]benzamide; 0.00001 mM for 4-[2-(7-phenylheptanoyl)-1,3-oxazol-5-yl]benzenesulfonamide; 0.00001 mM for 7-phenyl-1-[5-(thiomorpholin-4-ylcarbonyl)-1,3-oxazol-2-yl]heptan-1-one; 0.000011 mM for 5-[2-(7-phenylheptanoyl)-1,3-oxazol-5-yl]thiophene-2-carboxylic acid; 0.000012 mM for 1-(5-furan-2-yl-1,3-oxazol-2-yl)-7-phenylheptan-1-one; 0.000012 mM for 6-[2-(7-phenylheptanoyl)-1,3-oxazol-5-yl]pyrimidine-2,4(1H,3H)-dione; 0.000012 mM for methyl 3-[2-(7-phenylheptanoyl)-1,3-oxazol-5-yl]benzoate; 0.000015 mM for 1-[5-(3-methylpyridin-2-yl)-1,3-oxazol-2-yl]-7-phenylheptan-1-one; 0.000015 mM for 3-[2-(7-phenylheptanoyl)-1,3-oxazol-5-yl]benzonitrile; 0.000015 mM for 5-[2-(7-phenylheptanoyl)-1,3-oxazol-5-yl]furan-2-carboxylic acid; 0.000016 mM for 7-phenyl-1-[5-[3-(trifluoroacetyl)phenyl]-1,3-oxazol-2-yl]heptan-1-one; 0.000019 mM for 1-[5-(3-aminophenyl)-1,3-oxazol-2-yl]-7-phenylheptan-1-one; 0.00002 mM for 6-[2-(7-phenylheptanoyl)-1,3-oxazol-5-yl]pyridine-2-carboxylic acid; 0.000022 mM for 7-phenyl-1-(5-pyrimidin-5-yl-1,3-oxazol-2-yl)heptan-1-one
Ki: 0.000024 mM for 1-[5-(morpholin-4-ylcarbonyl)-1,3-oxazol-2-yl]-7-phenylheptan-1-one; 0.000025 mM for 1-[5-(4-aminopyridin-2-yl)-1,3-oxazol-2-yl]-7-phenylheptan-1-one; 0.000025 mM for 1-[5-(methylsulfanyl)-1,3-oxazol-2-yl]-7-phenylheptan-1-one; 0.000026 mM for 1-[5-(2,4-dimethoxypyrimidin-5-yl)-1,3-oxazol-2-yl]-7-phenylheptan-1-one; 0.000028 mM for 1-[5-(3-nitrophenyl)-1,3-oxazol-2-yl]-7-phenylheptan-1-one; 0.00003 mM for 2-(7-phenylheptanoyl)-1,3-oxazole-5-carboxylic acid; 0.00003 mM for 1-(5-fluoro-1,3-oxazol-2-yl)-7-phenylheptan-1-one; 0.00004 mM for 1-[5-(3-methoxyphenyl)-1,3-oxazol-2-yl]-7-phenylheptan-1-one; 0.00004 mM for 4-[2-(7-phenylheptanoyl)-1,3-oxazol-5-yl]benzonitrile; 0.00004 mM for methyl 4-[2-(7-phenylheptanoyl)-1,3-oxazol-5-yl]benzoate; 0.000048 mM for 1-(1,3-oxazol-2-yl)-7-phenylheptan-1-one; 0.00005 mM for 1-[5-(3-fluorophenyl)-1,3-oxazol-2-yl]-7-phenylheptan-1-one; 0.00005 mM for 1-[5-(3-hydroxyphenyl)-1,3-oxazol-2-yl]-7-phenylheptan-1-one; 0.00005 mM for 1-[5-(4-nitrophenyl)-1,3-oxazol-2-yl]-7-phenylheptan-1-one; 0.00005 mM for 2-[2-(7-phenylheptanoyl)-1,3-oxazol-5-yl]pyridine-4-carboxylic acid; 0.000055 mM for 7-phenyl-1-(5-thiophen-2-yl-1,3-oxazol-2-yl)heptan-1-one; 0.00006 mM for 4-[2-(7-phenylheptanoyl)-1,3-oxazol-5-yl]benzoic acid; 0.00006 mM for methyl 2-[2-(7-phenylheptanoyl)-1,3-oxazol-5-yl]benzoate; 0.000062 mM for 1-[5-(4-fluorophenyl)-1,3-oxazol-2-yl]-7-phenylheptan-1-one; 0.000063 mM for 7-phenyl-1-[5-(1H-tetrazol-5-yl)-1,3-oxazol-2-yl]heptan-1-one; 0.000065 mM for 7-phenyl-1-[5-[4-(trifluoroacetyl)phenyl]-1,3-oxazol-2-yl]heptan-1-one; 0.00008 mM for 1-(5-methyl-1,3-oxazol-2-yl)-7-phenylheptan-1-one; 0.00008 mM for 1-[5-[(4-methylpiperazin-1-yl)carbonyl]-1,3-oxazol-2-yl]-7-phenylheptan-1-one; 0.00008 mM for 7-phenyl-1-(5-phenyl-1,3-oxazol-2-yl)heptan-1-one; 0.00009 mM for 1-[5-(4-aminophenyl)-1,3-oxazol-2-yl]-7-phenylheptan-1-one; 0.0001 mM for 1-[5-(4-methoxyphenyl)-1,3-oxazol-2-yl]-7-phenylheptan-1-one; 0.00011 mM for 1-[5-(2-fluorophenyl)-1,3-oxazol-2-yl]-7-phenylheptan-1-one; 0.00013 mM for 1-[5-(2-nitrophenyl)-1,3-oxazol-2-yl]-7-phenylheptan-1-one; 0.00013 mM for 2-[2-(7-phenylheptanoyl)-1,3-oxazol-5-yl]benzonitrile; 0.00013 mM for methyl 2-[2-(7-phenylheptanoyl)-1,3-oxazol-5-yl]pyridine-3-carboxylate; 0.00014 mM for 1-[5-(4-hydroxyphenyl)-1,3-oxazol-2-yl]-7-phenylheptan-1-one; 0.00017 mM for 1-[5-(2-hydroxyphenyl)-1,3-oxazol-2-yl]-7-phenylheptan-1-one; 0.0003 mM for 2-[2-(7-phenylheptanoyl)-1,3-oxazol-5-yl]benzamide; 0.00035 mM for 5-[2-(7-phenylheptanoyl)-1,3-oxazol-5-yl]pyrimidine-2,4(1H,3H)-dione; 0.0004 mM for 1-[5-(2-methoxyphenyl)-1,3-oxazol-2-yl]-7-phenylheptan-1-one; 0.00075 mM for 1-[5-(2-aminophenyl)-1,3-oxazol-2-yl]-7-phenylheptan-1-one; 0.0015 mM for 2-[2-(7-phenylheptanoyl)-1,3-oxazol-5-yl]benzenesulfonamide; 0.0035 mM for 1,1'-(5,5'-bi-1,3-oxazole-2,2'-diyl)bis(7-phenylheptan-1-one); 0.005 mM for 7-phenyl-1-[5-[2-(trifluoroacetyl)phenyl]-1,3-oxazol-2-yl]heptan-1-one; 0.006 mM for 2-[2-(7-phenylheptanoyl)-1,3-oxazol-5-yl]benzoic acid
Names used: FAAH

Cravatt, B.F.; Giang, D.K.; Mayfield, S.P.; Boger, D.L.; Lerner, R.A.; Gilula, N.B. Molecular characterization of an enzyme that degrades neuromodulatory fatty-acid amides (1996), Nature, 384, 83-87.
Organisms: Rattus norvegicus
Natural substrates and products: anandamide + H2O -> ethanolamine + arachidonic acid; oleamide + H2O -> oleic acid + NH3
Substrates and products: myristic amide + H2O -> myristic acid + NH3 (24.3% of the activity with oleamide); palmitic amide + H2O -> palmitic acid + NH3 (9.9% of the activity with oleamide); stearic amide + H2O -> stearic acid + NH3 (5.8% of the activity with oleamide)
Localisation: plasma membrane
Source tissue: liver
Cloning: expression in COS-7 cells
Purification: partial
Names used: FAAH; fatty-acid amide hydrolase; oleamide hydrolase

Egertova, M.; Cravatt, B.F.; Elphick, M.R. Fatty acid amide hydrolase expression in rat choroid plexus: possible role in regulation of the sleep-inducing action of oleamide (2000), Neurosci. Lett., 282, 13-16.
Organisms: Rattus norvegicus
Natural substrates and products: oleamide + H2O -> oleic acid + NH3 (role of FAAH in epithelial cells of the choroid plexus may be to control the concentration of oleamide in the cerebrospinal fluid. FAAH may exert an important regulatory role in shaping the duration and magnitude of the sleep-inducing effect of endogenously or exogenously derived oleamide)
Substrates and products: oleamide + H2O -> oleic acid + NH3
Source tissue: choroid plexus (role of FAAH in epithelial cells of the choroid plexus may be to control the concentration of oleamide in the cerebrospinal fluid. FAAH may exert an important regulatory role in shaping the duration and magnitude of the sleep-inducing effect of endogenously or exogenously derived oleamide)
Names used: FAAH

Giang, D.K.; Cravatt, B.F. Molecular characterization of human and mouse fatty acid amide hydrolases (1997), Proc. Natl. Acad. Sci. USA, 94, 2238-2242.
Organisms: Homo sapiens, Mus musculus, Rattus norvegicus
Protein: FAAH (O00519) [Homo sapiens]; Faah (O08914) [Mus musculus]
Substrates and products: anandamide + H2O -> ethanolamine + arachidonic acid [Rattus norvegicus, Homo sapiens]; myristic amide + H2O -> myristic acid + NH3 (24% of the activity with anandamide) [Rattus norvegicus]; myristic amide + H2O -> myristic acid + NH3 (65% of the activity with anandamide) [Homo sapiens]; oleamide + H2O -> oleic acid + NH3 [Rattus norvegicus, Homo sapiens]; palmitic amide + H2O -> palmitic acid + NH3 (10% of the activity with anandamide) [Rattus norvegicus]; palmitic amide + H2O -> palmitic acid + NH3 (33% of the activity with anandamide) [Homo sapiens]; stearic amide + H2O -> stearic acid + NH3 (5.8% of the activity with anandamide) [Rattus norvegicus, Homo sapiens]
Inhibitors (-): CF3-OH [Homo sapiens, Rattus norvegicus]
Localisation: membrane [Rattus norvegicus, Mus musculus, Homo sapiens]
Source tissue: brain [Homo sapiens]; kidney [Homo sapiens]; liver [Mus musculus]; placenta [Homo sapiens]; skeletal muscle [Homo sapiens]
Cloning: expressed in COS-7 [Rattus norvegicus, Homo sapiens]
Names used: FAAH [Rattus norvegicus, Mus musculus, Homo sapiens]

Boger, D.L.; Sato, H.; Lerner, A.E.; Hedrick, M.P.; Fecik, R.A.; Miyauchi, H.; Wilkie, G.D.; Austin, B.J.; Patricelli, M.P.; Cravatt, B.F. Exceptionally potent inhibitors of fatty acid amide hydrolase: the enzyme responsible for degradation of endogenous oleamide and anandamide (2000), Proc. Natl. Acad. Sci. USA, 97, 5044-5049.
Organisms: Homo sapiens, Rattus norvegicus
Protein: recombinant [Homo sapiens]
Inhibitors (-): (10Z)-1,1,1-trifluorononadec-10-en-2-one [Homo sapiens]; (10Z)-1-bromononadec-10-en-2-one [Homo sapiens]; (10Z)-2-oxononadec-10-enamide [Homo sapiens]; (5Z,8Z,11Z,14Z)-1-pyridazin-3-ylicosa-5,8,11,14-tetraen-1-one [Homo sapiens]; (5Z,8Z,11Z,14Z)-1-[1,3]oxazolo[4,5-b]pyridin-2-ylicosa-5,8,11,14-tetraen-1-one [Homo sapiens]; (5Z,8Z,11Z,14Z)-1-[1,3]oxazolo[4,5-c]pyridin-2-ylicosa-5,8,11,14-tetraen-1-one [Homo sapiens]; (5Z,8Z,11Z,14Z)-1-[1,3]oxazolo[5,4-c]pyridin-2-ylicosa-5,8,11,14-tetraen-1-one [Homo sapiens]; (9E)-1-pyridazin-3-yloctadec-9-en-1-one [Homo sapiens]; (9E)-1-[1,3]oxazolo[4,5-b]pyridin-2-yloctadec-9-en-1-one [Homo sapiens]; (9Z)-1-(1,3-benzothiazol-2-yl)octadec-9-en-1-one [Homo sapiens]; (9Z)-1-(1,3-benzoxazol-2-yl)octadec-9-en-1-one [Homo sapiens]; (9Z)-1-(1,3-oxazol-2-yl)octadec-9-en-1-one [Homo sapiens]; (9Z)-1-(1,3-thiazol-2-yl)octadec-9-en-1-one [Homo sapiens]; (9Z)-1-(1-methyl-1H-benzimidazol-2-yl)octadec-9-en-1-one [Homo sapiens]; (9Z)-1-(1-methyl-1H-imidazol-2-yl)octadec-9-en-1-one [Homo sapiens]; (9Z)-1-(1-methyl-1H-tetrazol-5-yl)octadec-9-en-1-one [Homo sapiens]; (9Z)-1-(1H-benzimidazol-2-yl)octadec-9-en-1-one [Homo sapiens]; (9Z)-1-(1H-tetrazol-5-yl)octadec-9-en-1-one [Homo sapiens]; (9Z)-1-(2-methyl-2H-tetrazol-5-yl)octadec-9-en-1-one [Homo sapiens]; (9Z)-1-(4,5-dihydro-1,3-oxazol-2-yl)octadec-9-en-1-one [Homo sapiens]; (9Z)-1-(4-methyl-1,3-benzoxazol-2-yl)octadec-9-en-1-one [Homo sapiens]; (9Z)-1-(5-methyl-1,3-benzoxazol-2-yl)octadec-9-en-1-one [Homo sapiens]; (9Z)-1-(6-methyl-1,3-benzoxazol-2-yl)octadec-9-en-1-one [Homo sapiens]; (9Z)-1-(7-methyl-1,3-benzoxazol-2-yl)octadec-9-en-1-one [Homo sapiens]; (9Z)-1-phenyloctadec-9-en-1-one [Homo sapiens]; (9Z)-1-pyrazin-2-yloctadec-9-en-1-one [Homo sapiens]; (9Z)-1-pyridazin-3-yloctadec-9-en-1-one [Homo sapiens]; (9Z)-1-pyridin-2-yloctadec-9-en-1-one [Homo sapiens]; (9Z)-1-pyrimidin-2-yloctadec-9-en-1-one [Homo sapiens]; (9Z)-1-pyrimidin-4-yloctadec-9-en-1-one [Homo sapiens]; (9Z)-1-[1,3]oxazolo[4,5-b]pyridin-2-yloctadec-9-en-1-one [Homo sapiens]; (9Z)-1-[1,3]oxazolo[4,5-c]pyridin-2-yloctadec-9-en-1-one [Homo sapiens]; (9Z)-1-[1,3]oxazolo[5,4-b]pyridin-2-yloctadec-9-en-1-one [Homo sapiens]; (9Z)-1-[1,3]oxazolo[5,4-c]pyridin-2-yloctadec-9-en-1-one [Homo sapiens]; (9Z)-octadec-9-enal [Homo sapiens]; 1-(1,3-benzoxazol-2-yl)octadecan-1-one [Homo sapiens]; 1-pyridazin-3-yloctadecan-1-one [Homo sapiens]; 1-[1,3]oxazolo[4,5-b]pyridin-2-yl-4-phenylbutan-1-one [Homo sapiens]; 1-[1,3]oxazolo[4,5-b]pyridin-2-yl-5-phenylpentan-1-one [Homo sapiens]; 1-[1,3]oxazolo[4,5-b]pyridin-2-yl-6-phenylhexan-1-one [Homo sapiens]; 1-[1,3]oxazolo[4,5-b]pyridin-2-yl-7-phenylheptan-1-one [Homo sapiens]; 1-[1,3]oxazolo[4,5-b]pyridin-2-yl-8-phenyloctan-1-one [Homo sapiens]; 1-[1,3]oxazolo[4,5-b]pyridin-2-yl-9-phenylnonan-1-one [Homo sapiens]; 1-[1,3]oxazolo[4,5-b]pyridin-2-yldec-9-en-1-one [Homo sapiens]; 1-[1,3]oxazolo[4,5-b]pyridin-2-yldec-9-yn-1-one [Homo sapiens]; 1-[1,3]oxazolo[4,5-b]pyridin-2-yldecan-1-one [Homo sapiens]; 1-[1,3]oxazolo[4,5-b]pyridin-2-yldodecan-1-one [Homo sapiens]; 1-[1,3]oxazolo[4,5-b]pyridin-2-ylethanone [Homo sapiens]; 1-[1,3]oxazolo[4,5-b]pyridin-2-ylheptan-1-one [Homo sapiens]; 1-[1,3]oxazolo[4,5-b]pyridin-2-ylhexadecan-1-one [Homo sapiens]; 1-[1,3]oxazolo[4,5-b]pyridin-2-ylhexan-1-one [Homo sapiens]; 1-[1,3]oxazolo[4,5-b]pyridin-2-yloctadec-9-yn-1-one [Homo sapiens]; 1-[1,3]oxazolo[4,5-b]pyridin-2-yloctadecan-1-one [Homo sapiens]; 1-[1,3]oxazolo[4,5-b]pyridin-2-yloctan-1-one [Homo sapiens]; 1-[1,3]oxazolo[4,5-b]pyridin-2-ylpentan-1-one [Homo sapiens]; 1-[1,3]oxazolo[4,5-b]pyridin-2-yltetradecan-1-one [Homo sapiens]; ethyl (10Z)-2-oxononadec-10-enoate [Homo sapiens]
Ki: 0.00000014 mM for 1-[1,3]oxazolo[4,5-b]pyridin-2-yloctadec-9-yn-1-one [Homo sapiens]; 0.00000015 mM for 1-[1,3]oxazolo[4,5-b]pyridin-2-yldec-9-en-1-one [Homo sapiens]; 0.00000018 mM for 1-[1,3]oxazolo[4,5-b]pyridin-2-yldec-9-yn-1-one [Homo sapiens]; 0.0000002 mM for 1-[1,3]oxazolo[4,5-b]pyridin-2-yl-6-phenylhexan-1-one [Homo sapiens]; 0.00000028 mM for 1-[1,3]oxazolo[4,5-b]pyridin-2-yl-7-phenylheptan-1-one [Homo sapiens]; 0.0000003 mM for 1-[1,3]oxazolo[4,5-b]pyridin-2-yl-5-phenylpentan-1-one [Homo sapiens]; 0.00000039 mM for 1-[1,3]oxazolo[4,5-b]pyridin-2-yl-8-phenyloctan-1-one [Homo sapiens]; 0.00000052 mM for 1-[1,3]oxazolo[4,5-b]pyridin-2-yl-9-phenylnonan-1-one [Homo sapiens]; 0.00000057 mM for 1-[1,3]oxazolo[4,5-b]pyridin-2-yldodecan-1-one [Homo sapiens]; 0.00000069 mM for 1-[1,3]oxazolo[4,5-b]pyridin-2-yloctan-1-one [Homo sapiens]; 0.00000075 mM for 1-[1,3]oxazolo[4,5-b]pyridin-2-yldecan-1-one [Homo sapiens]; 0.000001 mM for (5Z,8Z,11Z,14Z)-1-[1,3]oxazolo[4,5-b]pyridin-2-ylicosa-5,8,11,14-tetraen-1-one [Homo sapiens]; 0.0000017 mM for 1-[1,3]oxazolo[4,5-b]pyridin-2-yltetradecan-1-one [Homo sapiens]; 0.0000019 mM for 1-[1,3]oxazolo[4,5-b]pyridin-2-ylhexadecan-1-one [Homo sapiens]; 0.000002 mM for (5Z,8Z,11Z,14Z)-1-[1,3]oxazolo[4,5-c]pyridin-2-ylicosa-5,8,11,14-tetraen-1-one [Homo sapiens]; 0.0000021 mM for 1-[1,3]oxazolo[4,5-b]pyridin-2-ylheptan-1-one [Homo sapiens]; 0.0000023 mM for (9Z)-1-[1,3]oxazolo[4,5-b]pyridin-2-yloctadec-9-en-1-one [Homo sapiens]; 0.0000032 mM for (9E)-1-[1,3]oxazolo[4,5-b]pyridin-2-yloctadec-9-en-1-one [Homo sapiens]; 0.0000037 mM for (9Z)-1-[1,3]oxazolo[5,4-c]pyridin-2-yloctadec-9-en-1-one [Homo sapiens]; 0.0000069 mM for 1-[1,3]oxazolo[4,5-b]pyridin-2-yl-4-phenylbutan-1-one [Homo sapiens]; 0.0000072 mM for (9Z)-1-[1,3]oxazolo[4,5-c]pyridin-2-yloctadec-9-en-1-one [Homo sapiens]; 0.000011 mM for (9Z)-1-[1,3]oxazolo[5,4-b]pyridin-2-yloctadec-9-en-1-one [Homo sapiens]; 0.000011 mM for 1-[1,3]oxazolo[4,5-b]pyridin-2-yloctadecan-1-one [Homo sapiens]; 0.000015 mM for 1-[1,3]oxazolo[4,5-b]pyridin-2-ylhexan-1-one [Homo sapiens]; 0.000017 mM for (9Z)-1-(1,3-oxazol-2-yl)octadec-9-en-1-one [Homo sapiens]; 0.000018 mM for (5Z,8Z,11Z,14Z)-1-[1,3]oxazolo[5,4-c]pyridin-2-ylicosa-5,8,11,14-tetraen-1-one [Homo sapiens]; 0.000047 mM for (5Z,8Z,11Z,14Z)-1-pyridazin-3-ylicosa-5,8,11,14-tetraen-1-one [Homo sapiens]; 0.00005 mM for 1-[1,3]oxazolo[4,5-b]pyridin-2-ylpentan-1-one [Homo sapiens]; 0.000065 mM for (9Z)-1-(2-methyl-2H-tetrazol-5-yl)octadec-9-en-1-one [Homo sapiens]; 0.000082 mM for (10Z)-1,1,1-trifluorononadec-10-en-2-one [Homo sapiens]; 0.00011 mM for (9Z)-1-pyrimidin-4-yloctadec-9-en-1-one [Homo sapiens]; 0.00013 mM for (9Z)-1-pyridazin-3-yloctadec-9-en-1-one [Homo sapiens]; 0.00015 mM for (9E)-1-pyridazin-3-yloctadec-9-en-1-one [Homo sapiens]; 0.00037 mM for (9Z)-1-(1,3-benzoxazol-2-yl)octadec-9-en-1-one [Homo sapiens]; 0.0005 mM for ethyl (10Z)-2-oxononadec-10-enoate [Homo sapiens]; 0.00054 mM for (9Z)-1-pyrazin-2-yloctadec-9-en-1-one [Homo sapiens]; 0.0007 mM for 1-pyridazin-3-yloctadecan-1-one [Homo sapiens]; 0.0009 mM for (10Z)-2-oxononadec-10-enamide [Homo sapiens]; 0.001 mM for (10Z)-1-bromononadec-10-en-2-one [Homo sapiens]; 0.0024 mM for 1-(1,3-benzoxazol-2-yl)octadecan-1-one [Homo sapiens]; 0.0025 mM for (9Z)-1-pyrimidin-2-yloctadec-9-en-1-one [Homo sapiens]; 0.0037 mM for (9Z)-1-(1-methyl-1H-tetrazol-5-yl)octadec-9-en-1-one [Homo sapiens]; 0.0045 mM for (9Z)-1-(4,5-dihydro-1,3-oxazol-2-yl)octadec-9-en-1-one [Homo sapiens]; 0.0085 mM for (9Z)-octadec-9-enal [Homo sapiens]; 0.0098 mM for (9Z)-1-(1H-tetrazol-5-yl)octadec-9-en-1-one [Homo sapiens]; 0.013 mM for (9Z)-1-(7-methyl-1,3-benzoxazol-2-yl)octadec-9-en-1-one [Homo sapiens]
Localisation: plasma membrane [Homo sapiens, Rattus norvegicus]
Source tissue: liver [Rattus norvegicus]
Names used: FAAH [Homo sapiens, Rattus norvegicus]